probable cytochrome c precursor (PA2266)

Organism: Pseudomonas aeruginosa PAO1
Location: Outer Membrane Vesicle
Specific function: oxidoreductase activity, acting on CH-OH group of donors, iron ion binding, electron carrier activity, heme binding

Gene Ontology
Component: membrane
Function: oxidoreductase activity, acting on CH-OH group of donors; iron ion binding; electron carrier activity; heme binding